Serpina10: innate immunity interactions
Curated in InnateDB. Organism: Mus musculus.

- Complex of 291 interactors (physical association; G3bp1 rna, Mug1 rna, Sepsecs rna, Kif24 rna, Rtn3 rna, Tmem210 rna, Bpifb5 rna, Bcas1 rna, Mamld1 rna, 4933411K16Rik rna, Mfge8 rna, Tead3 rna, Cope rna, P4htm rna, Dnttip1 rna, Rab11fip2 rna, Dnajc10 rna, Src rna, Fbxo28 rna, Fstl4 rna, Mrpl15 rna, Zc3h10 rna, Mob3b rna, Mt4 rna, Bdkrb1 rna, Hmox1 rna, 6030452D12Rik rna, Ubr3 rna, Ikbke rna, Ctnna1 rna, Dcaf7 rna, Kndc1 rna, Camk1g rna, Dcaf5 rna, Hira rna, Ranbp2 rna, Kpnb1 rna, Mink1 rna, BC025446 rna, 1700019G17Rik rna, Ddx17 rna, Taar9 rna, Pgf rna, Mapk8ip2 rna, Rps2 rna, Slc25a4 rna, Chid1 rna, Slc25a1 rna, Pycrl rna, Tmprss3 rna, Gm6460 rna, Draxin rna, Tnxb rna, Fus rna, Rangap1 rna, Stk17b rna, Gtpbp6 rna, Fgfr4 rna, Miox rna, 2310061C15Rik rna, Tnrc6c rna, Nlrc5 rna, Epn1 rna, Dlst rna, Neu1 rna, Asb13 rna, Rere rna, Luc7l2 rna, Srsf1 rna, Ccnc rna, Ebf4 rna, Chd4 rna, Mknk2 rna, Hadh rna, Scarf2 rna, 2310036O22Rik rna, Acsf2 rna, Cxcr4 rna, Ddi2 rna, Mtch2 rna, Zfp692 rna, Ifngr2 rna, March6 rna, Rundc3a rna, Snhg3 rna, Kpna2 rna, Sox15 rna, BC005537 rna, Hdac10 rna, Pcsk7 rna, Npm3 rna, Pfkl rna, Gabarap rna, Serpina10 rna, Ddx51 rna, Sdk2 rna, Csnk1g2 rna, Pi4ka rna, Rnf115 rna, Sumo3 rna, Gnpat rna, Masp2 rna, Tbrg4 rna, Vamp2 rna, Sdf2l1 rna, Alg9 rna, Cth rna, Parvg rna, Tssk5 rna, Sh3rf1 rna, Zranb2 rna, Sec24c rna, Recql5 rna, Psmd6 rna, Parl rna, Rsl24d1 rna, Rnf5 rna, Mdn1 rna, Rab4b rna, Rexo1 rna, Thumpd3 rna, Atp13a2 rna, Pou2af1 rna, Timm23 rna, Chd3 rna, Tmbim6 rna, Ifrd2 rna, Srsf5 rna, Gnas rna, Smg5 rna, Hnrnpab rna, Mal rna, Pex19 rna, Srpr rna, Rnf4 rna, Olfr1163 rna, Traf2 rna, Bap1 rna, Aspa rna, Shisa5 rna, Acaca rna, Ddx50 rna, Olfr684 rna, Rbx1 rna, Coq6 rna, Dtnb rna, Eif4g1 rna, Morc2a rna, Opn5 rna, Anapc2 rna, Lrrc33 rna, Rabggtb rna, Pdia6 rna, Tcf3 rna, Glt8d1 rna, Wdr61 rna, Inhbb rna, Adnp2 rna, Ilf3 rna, Ubp1 rna, Ranbp3 rna, R3hdm1 rna, Mcm7 rna, Xrn2 rna, Hiat1 rna, Mcm4 rna, Pa2g4 rna, P2rx4 rna, Dand5 rna, Slc29a1 rna, Elovl1 rna, Ccna2 rna, Rbm38 rna, Dtymk rna, Appbp2 rna, ORF61 rna, Mef2d rna, Mkrn1 rna, Tkt rna, Ddx49 rna, Dgkz rna, Amy1 rna, Nat10 rna, Ankzf1 rna, Cabin1 rna, Ptp4a2 rna, Lactb2 rna, Pml rna, Imp3 rna, Polr2d rna, Bst2 rna, Emd rna, 2010204K13Rik rna, D4Wsu53e rna, Lrrc71 rna, Rcl1 rna, Arhgap23 rna, Ahcy rna, Bhlhe40 rna, Cyb5r1 rna, Bag3 rna, Ivns1abp rna, Lphn1 rna, Ak2 rna, Spcs3 rna, Tug1 rna, Nedd8 rna, B4galt1 rna, Pitpnm2 rna, 2410001C21Rik rna, Actc1 rna, Rasal1 rna, Rnf123 rna, TDPOZ1 rna, 1300001I01Rik rna, Xrcc6bp1 rna, Rer1 rna, Cyb5b rna, Pcnp rna, Stmn1 rna, Nup62 rna, Gna11 rna, Ncapd2 rna, Dpp7 rna, Vipas39 rna, Arfgap1 rna, Cd72 rna, Mll2 rna, Klhdc2 rna, Mll3 rna, Rmnd1 rna, 2810008D09Rik rna, Wdr77 rna, Slc35c2 rna, Tlk2 rna, Pdcd6 rna, Irf3 rna, Rgl2 rna, Rrnad1 rna, Clk1 rna, BC005624 rna, Zcchc17 rna, Fermt3 rna, Dync1li1 rna, Ing4 rna, Ace rna, Mettl22 rna, Tef rna, Dnaja3 rna, Pafah1b3 rna, Pdcd11 rna, Atp2a1 rna, Sall1 rna, Ctsa rna, Atg4d rna, Rbm6 rna, Slc25a12 rna, Psmb7 rna, Dctn2 rna, Ino80 rna, Chtop rna, Fbxl3 rna, Bmi1 rna, Csnk1d rna, Arl1 rna, Clcn4-2 rna, Tuba3a rna, Oxct1 rna, Trim25 rna, Tbc1d23 rna, Pnp rna, Mbtd1 rna, Trim11 rna, Akt3 rna, Kif1c rna, Prpsap1 rna, Smap2 rna, Larp1 rna, Olfr456 rna, Supt4h1 rna, Spata2 rna, Uhrf1bp1l rna, Sae1 rna). rna immunoprecipitation, B cell, spleen, PMID 23553835